RORB
Type: protein
Organism: Homo sapiens
Identifier: Q92753
Protein name: Nuclear receptor ROR-beta

Curated causal relations that act on it:
all-trans-retinoic acid (small molecule) down-regulates the activity of RORB by chemical inhibition.
  Evidence (PMID 12958591; Homo sapiens): ATRA and related retinoids inhibit ROR beta but not ROR alpha transcriptional activity suggesting that high-affinity, subtype-specific ligands could be designed for the identification of ROR beta target genes. Our results identify ROR beta as a retinoid-regulated nuclear receptor, providing a novel pathway for retinoid action.